Minzasolmin (USAN/INN)
KEGG drug D12796

Properties:
Formula: C23H31N5OS
Exact mass: 425.2249
Mol weight: 425.59

Efficacy:
Neurodegenerative diseases agent, alpha-Synuclein misfolding inhibitor

Targets:
SNCA

Pathways of the targets:
Parkinson disease (hsa05012)

Classification:
Target-based classification of drugs > Not elsewhere classified > Cellular process > Membrane trafficking > SNCA

Comment:
Treatment of Parkinson's disease

Cross-references:
CAS: 1802518-92-8
PubChem: 497621209
